Terpenoid biosynthesis in Piper nigrum (Black pepper)

Class: Secondary metabolite biosynthesis

Member: Terpene synthase 1, gene TPS1, UniProt A0A1V0E492, EC 4.2.3.104, 4.2.3.57
  (2E,6E)-farnesyl diphosphate => (-)-(E)-beta-caryophyllene + diphosphate [RHEA:28294] PMID:29248443
  (2E,6E)-farnesyl diphosphate => alpha-humulene + diphosphate [RHEA:31895] PMID:29248443
  Cofactors: Mg(2+), Mn(2+)
  Evidence for the pathway: experimental (PMID:29248443)
Member: Terpene synthase 2, gene TPS2, UniProt A0A1V0E4A6, EC 4.2.3.-
  (2E,6E)-farnesyl diphosphate => delta-cadinene + diphosphate [RHEA:56556] PMID:29248443
  (2E,6E)-farnesyl diphosphate => alpha-cadinene + diphosphate [RHEA:69444] PMID:29248443
  (2E,6E)-farnesyl diphosphate + H2O => (-)-delta-cadinol + diphosphate [RHEA:69448] PMID:29248443
  Cofactors: Mg(2+), Mn(2+)
  Function: Sesquiterpene synthase involved in the biosynthesis of volatile compounds that contribute to the characteristic flavors of black pepper (PubMed:29248443). Mediates the conversion of (2E,6E)-farnesyl diphosphate (FPP) into alpha-cadinene, delta-cadinene and delta-cadinol (PubMed:29248443).
  Evidence for the pathway: experimental (PMID:29248443)
Member: Terpene synthase 3, gene TPS3, UniProt A0A2R4QKX7, EC 4.2.3.133, 4.2.3.-
  (2E,6E)-farnesyl diphosphate => germacrene D + diphosphate [RHEA:68716] PMID:29248443
  (2E,6E)-farnesyl diphosphate => alpha-copaene + diphosphate [RHEA:33991] PMID:29248443
  Cofactors: Mg(2+), Mn(2+)
  Evidence for the pathway: experimental (PMID:29248443)
